A compound

Properties
Formula: C15H20O4
Exact mass: 264.1362
Mol weight: 264.32

Classification
Phytochemical compounds > Terpenoids > Sesquiterpenoids (C15) > Germacrenes

Name of this compound: Michelenolide
KEGG compound C09506

Cross-references
CAS: 66392-96-9
PubChem: 11697
ChEBI: 6921
KNApSAcK: C00003327
NIKKAJI: J835.480D
